galactonic acid
Salmo salar, Comparative Toxicogenomics Database, MeSH C012991

Effects on cell and tissue processes:
- [Dichlorodiphenyl Dichloroethylene affects cellular carbohydrate metabolic process] which results in increased abundance of galactonic acid, in Hepatocytes, Cells, Cultured (PMID 29148584)
